2-oxo-3-(5-oxofuran-2-ylidene)propanoate lactonohydrolase
KEGG reaction R10135

## Equation
2-Oxo-3-(5-oxofuran-2-ylidene)propanoate + H2O <=> Maleylpyruvate

## Compounds
- H2O (C00001, H2O)
- Maleylpyruvate (C02167, C7H6O6)
- 2-Oxo-3-(5-oxofuran-2-ylidene)propanoate (C20366, C7H4O5)

## Substrate-product pairs
- Maleylpyruvate / 2-Oxo-3-(5-oxofuran-2-ylidene)propanoate (RC03055)

## Enzymes
- 2-oxo-3-(5-oxofuran-2-ylidene)propanoate lactonase (EC 3.1.1.91)

## Cross-references
- RHEA: 33970
